DJ-1 regulating microglial/macrophage polarization
DJ-1 Regulates Microglial Polarization Through P62-Mediated TRAF6/IRF5 Signaling in Cerebral Ischemia-Reperfusion. Tingting Wang, et al. Front Cell Dev Biol. 2020;8:593890. PMC7773790, F9

Mechanisms of DJ-1 regulating microglial/macrophage polarization. DJ-1 regulates microglial polarization in cerebral I/R. DJ-1 inhibits the expression of P62 and affects the interaction of P62-TRAF6. DJ-1 regulates the TRAF6/IRF5 signaling pathway through P62.

Text mining of the figure suggests these Homo sapiens genes: PARK7, GTF2H1, SQSTM1, KHDRBS1, NUP62, DCTN4, TRAF6, CHUK, IKBKB, IKBKG, IKBKE, TBK1, IRF5
